Relations of Homo sapiens IGHV1-24 in Comparative Toxicogenomics Database, through Pathway Commons

IGHV1-24 is affected by benzo[a]pyrene [PMID 22178795].